Ligand: Ni2+
Type: inorganic

Targets:
Cav2.1 [Cacna1a] (channel blocker; rat; PMID 8661496)
Cav2.3 [CACNA1E] (channel blocker, antagonist; pIC50 4.6; human; PMID 8071363)
Cav2.3 [Cacna1e] (gating inhibitor, antagonist; pIC50 3.6-4.7; rat; PMID 8661496, 8388125)
Cav3.1 [Cacna1g] (channel blocker, antagonist, non-selective; pIC50 3.6-3.8; rat; PMID 10585925)
Cav3.2 [CACNA1H] (channel blocker, pore blocker, non-selective; pIC50 4.9-5.2; human; PMID 10585925)
Cav3.3 [Cacna1i] (channel blocker, antagonist, non-selective; pIC50 3.7-4.1; rat; PMID 10585925)
CatSper1 [Catsper1] (channel blocker, inhibition, non-selective; pIC50 3.5; mouse; PMID 16467839)
CatSper2 [Catsper2] (channel blocker, antagonist, non-selective; pIC50 3.5; mouse; PMID 21642646)
CatSper3 [Catsper3] (channel blocker, antagonist, non-selective; pIC50 3.5; mouse; PMID 16467839)
CatSper4 [Catsper4] (channel blocker, antagonist, non-selective; pIC50 3.5; mouse; PMID 16467839)
TRPC3 [TRPC3] (channel blocker, non-selective; human)
TRPP1 [PKD2] (channel blocker; human; PMID 16396967)